enabled by CPX-1711 Scer
Organism: Saccharomyces cerevisiae S288C
Type: Gene Ontology causal activity model
Gene products: CPX-1711

Activities:
1. chromatin binding, enabled by CPX-1711 [PMID 22421151]
   happens during: mitotic M phase [PMID 12411502]

2. chromatin binding, enabled by CPX-1711 [PMID 22421151]
   happens during: mitotic G1 phase [PMID 12411502]